Functional roles, each with the reactions it catalyses.

Cytosine deaminase (EC 3.5.4.1)
  rxn00717: H2O + H+ + Cytosine => NH3 + Uracil
  rxn01025: H2O + H+ + 5-Methylcytosine => NH3 + Thymine
Seryl-tRNA synthetase (EC 6.1.1.11)
  rxn13782: (nothing) <=> Protein biosynthesis

The SEED subsystem above is CBSS-326442.4.peg.1852.
Class: Clustering-based subsystems > Translation